Pathway figure: Osteoclasts arise from hematopoietic monocyte/macrophage precursors upon interaction of RANKL with its receptor RANK
Paper: Smad-dependent mechanisms of inflammatory bone destruction. Michelle Fennen, et al. Arthritis Res Ther. 2016;18:279. PMC5134126, F1
Text mining of the figure suggests these Homo sapiens genes: TRAF6, SMAD2, SMAD3, SMAD4, NFATC1, FOS
Text mining of the figure suggests these Mus musculus genes: Src, Traf6, Smad2, Smad3, Smad4, Nfatc1, Fos

Caption: Osteoclasts arise from hematopoietic monocyte/macrophage precursors upon interaction of RANKL with its receptor RANK. Both are key regulators of bone remodelling and essential for the development, activation and survival of osteoclasts. Binding of RANKL to RANK leads to the recruitment of TRAF6, which activates Akt (survival), NF-κB and the mitogen-activated protein kinases p38, ERK and JNK, resulting in the induction of the transcription factors c-Jun, c-Fos and NFATc1, all crucial for osteoclast differentiation. As an important signalling cascade promoting the RANKL-induced osteoclastogenesis, the Smad signalling pathway, which can be activated by transforming growth factor (TGF)-β family members, including TGF-β, activin and myostatin, has been identified. By way of example, myostatin signals through the ActRIIB-ALK4/5 heterodimer to activate Smad2/3, which subsequently translocates directly to the nuclear compartment or binds first to NFATc1 and then translocates into the nucleus, both leading to enhanced expression of several osteoclast-specific target genes, including NFATc1 itself. Smad-mediated translocation of c-Fos, which has been demonstrated upon TGF-β stimulation during RANKL-mediated osteoclastogenesis is also indicated in the figure. ECM extracellular matrix, Ub ubiquitin
